ptprja (ZFIN:ZDB-GENE-030131-8301)
GO-CAM causal activity model. Organism: Danio rerio.

Annotated activities:
- ptprja acts causally upstream of or within artery morphogenesis [mutant phenotype: PMID 18835554]